SMb20039 regulon
Mesorhizobium sp. BNC1, RegPrecise 3

Regulator family: GntR/MocR
Regulator locus tag: Meso_0253
Regulog: SMb20039 - Rhizobiales
Regulator type: Transcription factor
Size: 1 genes in 1 operons
Method: comparative genomics reconstruction; positions are relative to the first gene's start codon

Regulated operons:
Operon COG697
  Site: TACTGTACTGC-(7)-AGAGAACAGTT-(6)-AATTGTACCGC at -92 (score 12.3)
  COG697 (Meso_0254): Permease of the drug/metabolite transporter (DMT) superfamily, COG697(RhaT)
